MNXR203610: reaction in the MetaNetX namespace

Reaction: AH2 + preandiloid B = preandiloid A + A
Not balanced or not checked.
Compounds:
- AH2 (MNXM1105763; chebi:17499), H4*, charge 0, SMILES [H][*]([H])([H])[H]
- preandiloid B (MNXM1368238; chebi:232433), C25H32O5, charge 0, SMILES CC1=C2O[C@@]3(C)CC[C@H]4C(C)(C)C(=O)CC[C@]4(C)[C@@H]3C[C@]2(C)C2=C(C(=O)OC2)C1=O
- preandiloid A (MNXM1368236; chebi:232432), C25H34O5, charge 0, SMILES CC1=C2O[C@@]3(C)CC[C@H]4C(C)(C)[C@@H](O)CC[C@]4(C)[C@@H]3C[C@]2(C)C2=C(C(=O)OC2)C1=O
- A (MNXM35; chebi:13193), H4*, charge 0, SMILES [H][*]([H])([H])[H]

The same reaction in each source database:
- Rhea 82627: preandiloid A + A = preandiloid B + AH2
